Organism: Idiomarina loihiensis (strain ATCC BAA-735 / DSM 15497 / L2-TR)

Sub-pathway: XMP from xanthine
Step 1 of 1: Xanthine-guanine phosphoribosyltransferase, gene gpt (IL0887), UniProt Q5QW45, EC 2.4.2.-, 2.4.2.22
  guanine + 5-phospho-alpha-D-ribose 1-diphosphate => GMP + diphosphate [RHEA:25424]
  xanthine + 5-phospho-alpha-D-ribose 1-diphosphate => XMP + diphosphate [RHEA:10800]
  hypoxanthine + 5-phospho-alpha-D-ribose 1-diphosphate => IMP + diphosphate [RHEA:17973]
  Cofactors: Mg(2+)
  Location: Cell inner membrane; Peripheral membrane protein
  Function: Purine salvage pathway enzyme that catalyzes the transfer of the ribosyl-5-phosphate group from 5-phospho-alpha-D-ribose 1-diphosphate (PRPP) to the N9 position of the 6-oxopurines guanine and xanthine to form the corresponding ribonucleotides GMP (guanosine 5'-monophosphate) and XMP (xanthosine 5'-monophosphate), with the release of PPi. To a lesser extent, also acts on hypoxanthine.
  Evidence for the pathway: by sequence model

Pathway: XMP biosynthesis via salvage pathway (purine metabolism) in Idiomarina loihiensis (strain ATCC BAA-735 / DSM 15497 / L2-TR).
